Automatic matches of the figure's words to Homo sapiens gene names (unchecked): DVL3, TNIP1, MAPK10, MAPK8, DVL2, MAPK1, MAPK14, DVL1, FZD2, FZD6, FZD7, FZD8, ROCK2, FZD3, MAPK11, MAPK12, ROCK1, MAPK9, FZD1, FZD4, FZD5, FZD10, MAPK13, FZD9, MAPK3

Caption: Schematic representation of the planar cell polarity pathway. In this pathways two receptor complexes are formed at the opposite sides of a cell: On one side, frizzled forms a complex with Flamingo/Celsr, disheveled (Dvl), and Diego/Diversin, whereas the other side the complex consists of Flamingo/Celsr, Van Gogh/Vang, and Prickle. The extracellular parts of these complexes interact, thereby controlling the cellular polarization via activation of JNK/p38 MAPK, small GTPase and Rho-associated kinase (ROCK) signaling. Although the role of Wnt in this signal transduction cascade is only partially understood, this protein may interfere with the Vangl1-FZD interaction. This could subsequently disturb the balance between the signaling of the Vang1/Prickle/Celsr complex and the FZD/DVL/Diego/Celsr complex.
Paper: WNT Signaling in Cardiac and Vascular Disease. Sébastien Foulquier, et al. Pharmacol Rev. 2018 Jan;70(1):68-141. PMC6040091, Fig. 5
Pathway figure: The planar cell polarity pathway
